PIP4K2C
Organism: Homo sapiens
Identifier: Q8TBX8
Protein name: Phosphatidylinositol 5-phosphate 4-kinase type-2 gamma

Regulation collected from pathway and interaction resources:
- BTK (Tyrosine-protein kinase BTK) acts on PIP4K2C [HPRD, NetPath, PhosphoPoint, SPIKE, Wang; PMID 14614850, 15046600]
- AKT1S1+DEPTOR+MLST8+MTOR+RPTOR complex activates PIP4K2C [SIGNOR; PMID 25372051]
- MTOR (Serine/threonine-protein kinase mTOR) acts on PIP4K2C [PhosphoSite; PMID 25372051]
- Signalling regulators without a cited paper, each activates PIP4K2C: ROCK1, ROCK2 [Wang]
- Phosphorylation at Ser324 by DEPTOR [PhosphoSite, SIGNOR; PMID 25372051]; MLST8 [PhosphoSite, SIGNOR; PMID 25372051]; RPTOR [PhosphoSite, SIGNOR; PMID 25372051]; AKT1S1 [PhosphoSite, SIGNOR; PMID 25372051]; MTOR [PhosphoSite, SIGNOR; PMID 25372051]
- Phosphorylation at Ser328 by DEPTOR [PhosphoSite, SIGNOR; PMID 25372051]; MLST8 [PhosphoSite, SIGNOR; PMID 25372051]; RPTOR [PhosphoSite, SIGNOR; PMID 25372051]; AKT1S1 [PhosphoSite, SIGNOR; PMID 25372051]; MTOR [PhosphoSite, SIGNOR; PMID 25372051]
- Binding partners, no direction known: PIP4K2C [HINT, Lit-BM-17; PMID 18255255, 35148092, 36516442]

Intercellular roles and location: intracellular, receptor
NetPath pathways: B cell receptor (BCR)